B2RR03
Organism: Mus musculus

Ligands in cell-cell communication lists:
F2 (Prothrombin): listed by OmniPath ligrecextra; PMID 32196115